RHEA:54652: peregrinol diphosphate synthase

Enzyme classification: EC 4.2.1.174, peregrinol diphosphate synthase
Equation: peregrinol diphosphate = (2E,6E,10E)-geranylgeranyl diphosphate + H2O
Left side:
- peregrinol diphosphate [peregrinol diphosphate(3−)]: CHEBI:138232; formula C20H35O8P2, charge -3; SMILES C/C(=C\COP(=O)([O-])OP(=O)([O-])[O-])CC[C@@]1(O)[C@H](C)CC[C@H]2C(C)(C)CCC[C@@]21C
Right side:
- (2E,6E,10E)-geranylgeranyl diphosphate [2-trans,6-trans,10-trans-geranylgeranyl diphosphate(3−)]: CHEBI:58756; formula C20H33O7P2, charge -3; SMILES CC(C)=CCC/C(C)=C/CC/C(C)=C/CC/C(C)=C/COP(=O)([O-])OP(=O)([O-])[O-]
- H2O [water]: CHEBI:15377; formula H2O, charge 0; SMILES O
Reaction SMILES (left to right): [H][C@@]12CC[C@@H](C)[C@](O)(CC/C(C)=C/COP(=O)([O-])OP(=O)([O-])[O-])[C@@]1(C)CCCC2(C)C>>CC(C)=CCC/C(C)=C/CC/C(C)=C/CC/C(C)=C/COP(=O)([O-])OP(=O)([O-])[O-].[H]O[H]
Status: approved, chemically balanced.
Gene Ontology function: GO:0106238 peregrinol diphosphate synthase activity
Cross-references: MetaCyc RXN-18975; KEGG R11821

Enzymes curated in Swiss-Prot (2 proteins, 2 organisms):
- Marrubium vulgare (White horehound): CPS1, Peregrinol diphosphate synthase CPS1, chloroplastic (A0A075FAK4; physiological direction right-to-left; experimental; PMID:24990389)
- Vitex agnus-castus (Chaste tree): TPS1, Peregrinol diphosphate synthase TPS1, chloroplastic (A0A2K9RFZ7; physiological direction right-to-left; experimental; PMID:29315936)

Literature: PMID:24990389, PMID:29315936
